Organism: Homo sapiens

Regulation collected from pathway and interaction resources:
1. ATM (Serine-protein kinase ATM) activates [this gene product] [ACSN, Wang; PMID 15140942, 18855897, 20506250, 21614932]
2. MAP2K3 (Dual specificity mitogen-activated protein kinase kinase 3) acts on [this gene product] [HPRD, InnateDB, Lit-BM-17, PhosphoPoint; PMID 10497253, 11279118, 9786855, 25241761]
3. MAP2K6 (Dual specificity mitogen-activated protein kinase kinase 6) acts on [this gene product] [HPRD, InnateDB, Lit-BM-17, PhosphoPoint; PMID 10497253, 11279118, 25241761]
4. [this gene product] ([this gene product]) acts on [this gene product] [PhosphoSite, iPTMnet; PMID 17158878]
5. Signalling regulators without a cited paper, each acts on [this gene product]: MAPK14 [iPTMnet]
6. Signalling regulators without a cited paper, each activates [this gene product]: SGK1 [KEGG]
7. AR (Androgen receptor) regulates transcription of [this gene product] [HTRIdb; PMID 20610535]
8. E2F4 (Transcription factor E2F4) regulates transcription of [this gene product] [HTRIdb; PMID 17531812]
9. Phosphorylation at Ser181 by [this gene product] [PhosphoSite]

Intercellular roles and location: intracellular, transmembrane
SIGNOR pathways: P38 Signaling
SignaLink pathways: Receptor tyrosine kinase

Target: TAOK2
Identifier: Q9UL54
Protein name: Serine/threonine-protein kinase TAO2